Pentose phosphate pathway in Yersinia pestis bv. Antiqua (strain Antiqua)

Class: Carbohydrate degradation

Sub-pathway: D-ribulose 5-phosphate from D-glucose 6-phosphate (oxidative stage)
Step 2 of 3: 6-phosphogluconolactonase, gene pgl (YPA_1056), UniProt Q1C949, EC 3.1.1.31
  6-phospho-D-glucono-1,5-lactone + H2O = 6-phospho-D-gluconate + H(+) [RHEA:12556]
  Function: Catalyzes the hydrolysis of 6-phosphogluconolactone to 6-phosphogluconate.
  Evidence for the pathway: by sequence model
